lipid A disaccharide (Vibrio cholerae serogroup O1 El Tor) (cpd46990) in ModelSEED biochemistry

formula C64H119N2O20P, charge -2, mass 1267.619; SMILES CCCCCCCCCCC[C@@H](O)CC(=O)N[C@H]1[C@H](OC[C@H]2O[C@H](OP(=O)([O-])[O-])[C@H](NC(=O)C[C@H](O)CCCCCCCCCCC)[C@@H](OC(=O)C[C@H](O)CCCCCCCCC)[C@@H]2O)O[C@H](CO)[C@@H](O)[C@@H]1OC(=O)C[C@H](O)CCCCCCCCC; InChIKey XBNPBAINBBCIST-DHTDKCAWSA-L

MetaCyc CPD-25700

Formed in:
- UDP-2-N-[(3R)-3-hydroxytetradecanoyl]-3-O-[(3R)-3-hydroxydodecanoyl]-alpha-D-glucosamine + lipid X (Vibrio cholerae serogroup O1 El Tor) <=> UDP + H+ + lipid A disaccharide (Vibrio cholerae serogroup O1 El Tor) (rxn60628)
Consumed in:
- ATP + lipid A disaccharide (Vibrio cholerae serogroup O1 El Tor) <=> ADP + H+ + lipid IVA (Vibrio cholerae serogroup O1 El Tor) (rxn60130)